Hippo signaling pathway in stem cell biology and cancer
The Hippo signaling pathway in stem cell biology and cancer. Jung-Soon Mo, et al. EMBO Rep. 2014 Jun;15(6):642-656. PMC4197875, F1

Cells are shown with respective cellular junctions; adherens junction (AJ), tight junction (TJ), septate junction (SJ). Hippo pathway components in Drosophila and mammals are shown in various colors, with arrows and blunt lines indicating activation and inhibition, respectively. The yellow spheres indicate phosphorylation of target proteins by kinase. Continuous lines indicate known interactions, whereas dashed lines indicate unknown mechanisms. See introduction for further details.

Candidate Homo sapiens genes, from OCR of the figure and alias matching: FRMD6, NF2, PATJ, AMOT, RHO, ZYX, MST1, FAT2, FAT3, FAT4, LATS1, LATS2, MOB1A, SIK1, SIK2, SIK3, MARK1, MARK3, MARK2, MARK4, RASSF6, TAOK2, TAOK3, TAOK1, IGL, SCRIB, PTPN14, PAX3, CDH1
